Organism: Homo sapiens

## Function
Inhibits neurotransmitter release by reducing calcium ion currents and increasing potassium ion conductance. Receptor for dynorphins. May play a role in arousal and regulation of autonomic and neuroendocrine functions

Enzyme or complex: Kappa-type opioid receptor (OPRK1, UniProt P41145)